Nigericin
Rattus norvegicus, Comparative Toxicogenomics Database, MeSH D009550

Interactions in context:
- Nigericin inhibits the reaction [peiminine inhibits the reaction [Particulate Matter results in increased cleavage of CASP1 protein]] (PMID 36898572)
- Nigericin inhibits the reaction [peiminine inhibits the reaction [Particulate Matter results in increased cleavage of GSDMD protein]] (PMID 36898572)
- Nigericin inhibits the reaction [peiminine inhibits the reaction [Particulate Matter results in increased expression of NLRP3 protein]] (PMID 36898572)
- NNAT protein results in decreased susceptibility to Nigericin (PMID 12101027)
- Nigericin inhibits the reaction [peiminine inhibits the reaction [Particulate Matter results in increased expression of PYCARD protein]] (PMID 36898572)

Effects on cell and tissue processes:
- Nigericin inhibits the reaction [peiminine inhibits the reaction [[Particulate Matter results in increased NLRP3 inflammasome complex assembly] which results in increased cleavage of CASP1 protein]], in Lung (PMID 36898572)
- Nigericin inhibits the reaction [peiminine inhibits the reaction [[Particulate Matter results in increased NLRP3 inflammasome complex assembly] which results in increased cleavage of GSDMD protein]], in Lung (PMID 36898572)
- Nigericin inhibits the reaction [peiminine inhibits the reaction [[Particulate Matter results in increased NLRP3 inflammasome complex assembly] which results in increased expression of and results in increased cleavage of IL1B protein]], in Lung (PMID 36898572)
- Nigericin inhibits the reaction [peiminine inhibits the reaction [[Particulate Matter results in increased NLRP3 inflammasome complex assembly] which results in increased expression of NLRP3 protein]], in Lung (PMID 36898572)
- Nigericin inhibits the reaction [peiminine inhibits the reaction [[Particulate Matter results in increased NLRP3 inflammasome complex assembly] which results in increased expression of PYCARD protein]], in Lung (PMID 36898572)
